ZNF518A (zinc finger protein 518A)
Signalling relations curated in SPIKE. Organism: Homo sapiens.

Interacts with: ATF7IP (Y2H) [PMID 15231748]